Relations of Homo sapiens PPP5D1P in Comparative Toxicogenomics Database, through Pathway Commons
This database curates links between chemicals and genes. Its gene-to-gene pairs are inferred by rule, often only because both genes are linked to the same chemical, so the cited papers may not show a direct effect.

PPP5D1P has its expression controlled by NOG [PMID 27188386].
PPP5D1P is affected by Aflatoxin B2 alpha [PMID 30157460]; acrylamide [PMID 32763439]; aflatoxin B1 [PMID 30157460]; benzo[a]pyrene [PMID 30157460]; benzo[e]pyrene [PMID 30157460]; dorsomorphin [PMID 27188386]; methapyrilene [PMID 30157460]; methylmercury chloride [PMID 28001369]; sodium arsenite [PMID 29301061]; sunitinib [PMID 31533062]; valproic acid [PMID 24383497, 26272509, 27188386, 28001369].